arginyl-glutamine
Rattus norvegicus, Comparative Toxicogenomics Database, MeSH C578860

Effects on cell and tissue processes:
- [[Selenium deficiency co-treated with T-2 Toxin] affects peptide metabolic process] which results in decreased abundance of arginyl-glutamine, in Heart (PMID 38796086)
